Aptazapine maleate (USAN)
KEGG drug D02972

Properties
  Formula: C16H19N3. C4H4O4
  Exact mass: 369.1689
  Mol weight: 369.4143

Efficacy
  Antidepressant, alpha2-Adrenergic receptor antagonist

Targets
  ADRA2

Interactions
  Drug interaction

Class
  Cardiovascular agent
  DG01466  Adrenergic receptor antagonist
  DG01465  alpha-Adrenergic receptor antagonist
  DG01460  alpha2-Adrenergic receptor antagonist
  Neuropsychiatric agent
  DG01728  Tricyclic antidepressant

Classification
  Target-based classification of drugs > G Protein-coupled receptors > Rhodopsin family > Adrenaline > ADRA2

Cross-references
  CAS: 71576-41-5
  PubChem: 17397129
  ChEMBL: CHEMBL2106459
  LigandBox: D02972
  NIKKAJI: J400.156G
